Curated chemical-gene interactions, Comparative Toxicogenomics Database
Organism: Oryctolagus cuniculus

The compound results in increased expression of mRNA:
- AGT, DIO2, SULT1C2 (PMID 36453863)

The compound results in decreased expression of mRNA:
- SCARB1 (PMID 36453863)

Effects on cell and tissue processes:
- the compound results in decreased multicellular organism growth, in Fetus (PMID 36453863)
- the compound results in decreased placenta development, in Fetus, Placenta (PMID 36453863)
- the compound affects regulation of systemic arterial blood pressure, in Ear, Arteries (PMID 36453863)
- the compound affects renal system process involved in regulation of systemic arterial blood pressure, in Kidney (PMID 36453863)

Compound: perfluorobutanesulfonic acid (MeSH C539348)
